Pathway figure: Cross talk between all the SPIs
Paper: Salmonella enterica Serovar Typhimurium Skills To Succeed in the Host: Virulence and Regulation. Anna Fàbrega, et al. Clin Microbiol Rev. 2013 Apr;26(2):308-341. PMC3623383, F4
Text mining of the figure suggests these Homo sapiens genes: SERPINB6, SEPTIN4, LINC01554, SPI1, ANOS1, RPSA, LRP1, PTPRA, MVP, LONP1

Caption: Cross talk between all the SPIs. The regulatory effects which may be explained through an indirect pathway have not been represented to make comprehension easier (i.e., the effects that HilD, HilC, HilE, PhoQ-PhoP, and SirA-BarA exert on either SPI-4 or SPI-5). According to the evidence reported in the text, the regulators marked with an asterisk are those proposed to act in this model on the SPI-2 genes via SsrA-SsrB. The roles reported for Lon and DnaK regarding systemic virulence have not been included in this model, since there is no specific information about their target genes. (A) Regulators positively influencing expression of the SPI genes. (B) Regulators leading to a repressor effect.
